MNXR155998: Dopamine-O-Quinone Cysteine Addition

Reaction: H(+) (MNXM1) + 5-S-Cysteinyldopamine (MNXM744453) = dopamine quinone (MNXM5727) + L-cysteine (MNXM738068)
Mass and charge balanced.
Compounds:
- H(+) (MNXM1; mnx:PROTON), H, charge 1, SMILES [H+]
- 5-S-Cysteinyldopamine (MNXM744453; chebi:166453), C11H16N2O4S, charge 0, SMILES NCCC1=CC(SC[C@H](N)C(=O)O)=C(O)C(O)=C1
- dopamine quinone (MNXM5727; chebi:167191), C8H10NO2, charge 1, SMILES [NH3+]CCC1=CC(=O)C(=O)C=C1
- L-cysteine (MNXM738068; chebi:35235), C3H7NO2S, charge 0, SMILES [NH3+][C@@H](CS)C(=O)[O-]

The same reaction in each source database:
- BiGG DOPAOQCYS (Dopamine-O-Quinone Cysteine Addition): 5-S-Cysteinyldopamine = L-Cysteine + Dopamine o-quinone
- VMH DOPAOQCYS: L-cysteine + dopamine o-quinone => 5-S-Cysteinyldopamine
